# pantothenate kinase (Pantothenate kinase CAB1, CAB1, UniProt Q04430)

Organism: Saccharomyces cerevisiae S288C
EC: 2.7.1.33

## Reactions catalysed
Pantothenic acid + Adenosine triphosphate => D-4'-Phosphopantothenate + Adenosine diphosphate + Hydrogen Ion
Pantothenic acid + Adenosine triphosphate => Adenosine diphosphate + Hydrogen Ion + D-4'-Phosphopantothenate

## Function
Plays a role in the physiological regulation of the intracellular CoA concentration.